Triacylglycerol (18:1(9Z)/18:1(11Z)/18:0) (cpd30594) in ModelSEED biochemistry

Formed in:
- octadecanoyl-CoA + 1,2-Diacyl-sn-glycerol (1-(9Z)-octadecenoyl,2-(11Z)-octadecenoyl, 18:1(9Z)/18:1(11Z)) <=> CoA + Triacylglycerol (18:1(9Z)/18:1(11Z)/18:0) (rxn34830)
Consumed in:
- H2O + Triacylglycerol (18:1(9Z)/18:1(11Z)/18:0) <=> H+ + ocdca + 1,2-Diacyl-sn-glycerol (1-(9Z)-octadecenoyl,2-(11Z)-octadecenoyl, 18:1(9Z)/18:1(11Z)) (rxn35124)